# ZNF143 (zinc finger protein 143)

Organism: Homo sapiens
Source: HTRIdb
Content: experimentally verified transcription factor binding to human genes, grouped by technique and paper

Chromatin Immunoprecipitation, PMID 14672948 (1):
VAMP7

Electrophoretic Mobility Shift Assay, PMID 20116366 (1):
- ESCO2 (establishment of sister chromatid cohesion N-acetyltransferase 2)
